Relations of Homo sapiens C1QTNF4 in Comparative Toxicogenomics Database, through Pathway Commons
Gene-to-gene relations here were derived automatically, often by joining two papers through a shared chemical. They need not mean that one gene acts on the other.

C1QTNF4 has its expression controlled by NOG [PMID 27188386].
C1QTNF4 is affected by Aflatoxin B2 alpha [PMID 30157460]; Arsenic Trioxide [PMID 26705709]; Licochalcone B [PMID 33647349]; Resveratrol [PMID 23557933]; acrylamide [PMID 32763439]; all-trans-retinoic acid [PMID 23724009]; benzo[a]pyrene [PMID 27901495]; benzo[e]pyrene [PMID 30157460]; dorsomorphin [PMID 27188386]; gold molecular entity [PMID 34973136]; methapyrilene [PMID 30157460]; panobinostat [PMID 26272509, 27188386]; phenylmercury acetate [PMID 26272509, 27188386]; sodium arsenite [PMID 29301061]; thimerosal [PMID 27188386]; trichostatin A [PMID 24935251, 26272509, 27188386]; valproic acid [PMID 23179753, 25979313, 26272509, 27188386, 28001369, 29154799].